EC 3.4.17.21: Glutamate carboxypeptidase II (BRENDA) (part 2 of 8)
Reaction: release of an unsubstituted, C-terminal glutamyl residue, typically from Ac-Asp-Glu or folylpoly-gamma-glutamates

Reaction and mechanism:
- release of an unsubstituted, C-terminal glutamyl residue, typically from Ac-Asp-Glu or folylpoly-gamma-glutamates (T640 is involved in catalysis, the N-glycosylation status is important for actalytic activity); Homo sapiens [Barinka 2004]
- release of an unsubstituted, C-terminal glutamyl residue, typically from Ac-Asp-Glu or folylpoly-gamma-glutamates (active site structure, substrate binding involving Asp210, and catalytic reaction mechanism involving Glu424 and the Zn2+ ions, the substrate binding cavity involves residues Arg463, Arg534, Arg536, stabilized by Glu457, Asp465, and Ser454); Homo sapiens [Davis 2005]
- release of an unsubstituted, C-terminal glutamyl residue, typically from Ac-Asp-Glu or folylpoly-gamma-glutamates (substrate recognition and induced-fit substrate binding mode, active site structure, catalytic mechanism involving Glu424); Homo sapiens [Mesters 2006]

Natural substrates and products:
- PSMA is highly homologous to N-acetylated alpha-linked acidic dipeptidase, NAALADase; Homo sapiens [Maresca 2009]
- PSMA-targeted photodynamic therapy on cytoskeletal networks in prostate cancer cells results in rapid disruption of microtubules (alpha-/beta-tubulin), microfilaments (actin), and intermediate filaments (cytokeratin 8/18) in the cytoplasm of LNCaP cells. The collapse of cytoplasmic microtubules and the later nuclear translocation of alpha-/beta-tubulin are the most dramatic alternation, overview; Homo sapiens [Liu 2010]
- cross-linking of cell surface PSMA with specific antibodies activates the small GTPases RAS and RAC1 and the MAPKs p38 and ERK1/2 in prostate carcinoma LNCaP cells via NF-kappaB activation, overview. Proliferation of LNCaP cells is inducible by interleukin-6, CCL5 or by cross-linking of PSMA; Homo sapiens [Colombatti 2009]
- enzyme inhibition depresses mossy fiber-CA3 synaptic transmission; Rattus norvegicus [Sanabria 2004]
- intestinal absorption of polyglutamyl folates involves cleavage of the glutamate side chain by FGCP; Homo sapiens [Lopreato 2008]
- the enzyme interacts with filamin leading to internalization of PMSA into cells in the perinuclear region, overview; Mus musculus, Homo sapiens [Ghosh 2004]
- folyl-poly-gamma-glutamate + H2O -> ? (cleavage of the C-terminal glutamate); Homo sapiens [Ding 2007]
- N-acetyl-alpha L-aspartyl-L-glutamate + H2O -> N-acetyl-L-aspartate + L-glutamate; Mus musculus [Han 2009]
- N-acetyl-alpha-L-aspartyl-L-glutamate + H2O -> N-acetyl-alpha-L-aspartate + L-glutamate; Homo sapiens, Rattus norvegicus, Mus musculus, Canis lupus familiaris, Macaca mulatta, Macaca fascicularis [Kozikowski 2004, Yamamoto 2004, Long 2005, Marchal 2004, Castelletti 2006, Tsukamoto 2005, Ghose 2004, Guilarte 2005, Davis 2005, Aggarwal 2006]
- N-acetyl-alpha-L-aspartyl-L-glutamate + H2O -> N-acetyl-alpha-L-aspartate + L-glutamate (NAAG peptidase inhibitor reduces acute neuronal degeneration and astrocyte damage following lateral fluid percussion TBI in rats); Rattus norvegicus [Zhong 2005]
- N-acetyl-alpha-L-aspartyl-L-glutamate + H2O -> N-acetyl-alpha-L-aspartate + L-glutamate (enzyme inhibition reduces acute neuronal degeneration and astrocyte damage following lateral fluid percussion traumatic brain injury); Rattus norvegicus [Zhong 2005]
- N-acetyl-alpha-L-aspartyl-L-glutamate + H2O -> N-acetyl-alpha-L-aspartate + L-glutamate (enzyme regulation is mediated by glial glutamate and acetylcholine receptors in the nervous tissue); Procambarus clarkii [Urazaev 2005]
- N-acetyl-alpha-L-aspartyl-L-glutamate + H2O -> N-acetyl-alpha-L-aspartate + L-glutamate (i.e. NAAG, a neurodipeptide, the enzyme acts as membrane-bound receptor being recycled through clathrin coated pits, expression regulation within cells and involvement in prostate cancer and metastasis, overview); Homo sapiens [Ghosh 2004]
- N-acetyl-alpha-L-aspartyl-L-glutamate + H2O -> N-acetyl-alpha-L-aspartate + L-glutamate (i.e. NAAG, a neurodipeptide, the enzyme acts as membrane-bound receptor being recycled through clathrin coated pits, expression regulation within cells in prostate cancer and metastasis, overview); Mus musculus, Rattus norvegicus [Ghosh 2004]
- N-acetyl-alpha-L-aspartyl-L-glutamate + H2O -> N-acetyl-alpha-L-aspartate + L-glutamate (i.e. NAAG, a presynaptically active endogenous neuropeptide which is cleaved by the enzyme in the extracellular space); Rattus norvegicus [Sanabria 2004]
- N-acetyl-alpha-L-aspartyl-L-glutamate + H2O -> N-acetyl-alpha-L-aspartate + L-glutamate (supply of the primary excitatory neurotransmitter glutamate); Rattus norvegicus [Zhou 2005]
- N-acetyl-alpha-L-aspartyl-L-glutamate + H2O -> N-acetyl-alpha-L-aspartate + L-glutamate (supply of the primary excitatory neurotransmitter glutamate, the enzyme is involved in neurological disorders, and neuropathic and inflammatory pain); Homo sapiens [Zhou 2005]
- N-acetyl-alpha-L-aspartyl-L-glutamate + H2O -> N-acetyl-alpha-L-aspartate + L-glutamate (the enzyme inactivates the neurotransmitter in the synaptic cleft); Mus musculus [Bzdega 2004]
- N-acetyl-alpha-L-aspartyl-L-glutamate + H2O -> N-acetyl-alpha-L-aspartate + L-glutamate (the enzyme is involved in glutamate-mediated neurodegenerative disorders, enzyme inhibition is a mechanism for reduction of excitotoxic glutamate); Homo sapiens, Rattus norvegicus [Thomas 2006]
- N-acetyl-alpha-L-aspartyl-L-glutamate + H2O -> N-acetyl-alpha-L-aspartate + L-glutamate (the enzyme is involved in suppressing prostate cancer invasiveness); Homo sapiens [Ghosh 2005]
- N-acetyl-alpha-L-aspartyl-L-glutamate + H2O -> N-acetyl-alpha-L-aspartate + L-glutamate (the enzyme is responsible for cleavage of NAAG to yield free glutamate); Homo sapiens [Barinka 2004]
- N-acetyl-alpha-L-aspartyl-L-glutamate + H2O -> N-acetyl-alpha-L-aspartate + L-glutamate (the enzyme is responsible for glutamate supply, enzyme inhibition decreases the glutamate and increases the N-acetyl-alpha-L-aspartyl-L-glutamate concentration in the brain, which can be a method to treat opioid tolerance and diminish effects of morphine withdrawal, overview); Mus musculus, Mus musculus C57/Bl [Kozela 2005]
- N-acetyl-alpha-L-aspartyl-L-glutamate + H2O -> N-acetyl-alpha-L-aspartate + L-glutamate (the essential enzyme is involved in prostate cancer, stroke, amyotrophic lateral sclerosis, and neuropathic pain); Homo sapiens [Mesters 2006]
- N-acetyl-Asp-Glu + H2O -> N-acetyl-Asp + Glu; Rattus norvegicus, Homo sapiens [Jackson 2001a, Ghadge 2003, Ding 2007]
- N-acetyl-Asp-Glu + H2O -> N-acetyl-Asp + Glu (the enzyme converts N-acetylaspartylglutamate from a neuroprotectant to a neurotoxin); Rattus norvegicus [Thomas 2000]
- N-Acetyl-L-Asp-L-Glu + H2O -> ? (functions as a cell surface peptidase, possibly hydrolzing peptides in prostatic fluid); Homo sapiens [Fair 1997]
- N-Acetyl-L-Asp-L-Glu + H2O -> ? (may play a role in signaling between non-myelinating Schwann cells and peripheral axons); Rattus norvegicus [Berger 1995]
- N-Acetyl-L-Asp-L-Glu + H2O -> ? (role in synaptic peptide degradation); Rattus norvegicus [Blakely 1988]
- N-acetyl-L-aspartyl-L-glutamate + H2O -> L-glutamate + N-acetyl-L-aspartate; Homo sapiens, Rattus norvegicus [Thomas 2010, Peng 2010, Hlouchova 2009, Xi 2010, Kularatne 2009b]
- N-acetyl-L-aspartyl-L-glutamate + H2O -> L-glutamate + N-acetyl-L-aspartate (NAALADase, a neuropeptidase that produces the neurotransmitter glutamate and N-acetyl-Laspartate throught hydrolysis of N-acetyl-L-aspartyl-L-glutamate); Homo sapiens [Maresca 2009]
- N-acetyl-L-aspartyl-L-glutamate + H2O -> N-acetyl-L-aspartate + L-glutamate; Homo sapiens, Rattus norvegicus [Klusak 2009, Carozzi 2008, Barinka 2008, Guilarte 2008]
- poly-gamma-glutamate folate + H2O -> ? (activity outside of the cell); Mus musculus, Homo sapiens [Ghosh 2004]

Substrates and products:
- bifunctional enzyme performing folate hydrolase and N-acetylated alpha-linked acidic dipeptidase, NAALADase, activities; Homo sapiens, Mus musculus [Thomas 2006, Marchal 2004, Ghosh 2004]
- enzyme/hydroxamate complexes reveal an unprecedented binding mode in which the putative P1' glutarate occupies the spacious entrance funnel rather than the conserved glutamate-binding S1' pocket. This unique binding mode provides a mechanistic explanation for the structure-activity relationship data, most notably the lack of enantiospecificity and the tolerance for bulky/hydrophobic functions as substituents of a canonical glutarate moiety; Homo sapiens [Novakova 2016b]
- hydrolysis of peptide bonds of Asp or Glu to a Glu residue with unsubstituted alpha-carboxyl group. The amide bonds to Glu from the substituted benzoate in folate and methorexate molecules are resistant to hydrolysis; Homo sapiens [Rawlings 1997]
- mouse glutamate carboxypeptidase II possesses lower catalytic efficiency but similar substrate specificity compared with the human protein; Mus musculus [Knedlik 2017]
- no cleavage of beta-citrylglutamate; Homo sapiens [Navratil 2016]
- no substrate: amyloid-beta; Homo sapiens [Alt 2013]
- the S1' pocket, the pharmacophore pocket of GCPIII, is shaped by residues Phe199, Arg200, Asn247, Glu414, Gly417, Leu418, Gly508, Tyr542, Lys689 and Tyr690. The specificity of GCPIII towards the P1' glutamate (or glutamate-like moieties) is determined by a combination of ionic and polar interactionsGCPIII substrate-binding cavity structure, overview; Homo sapiens [Hlouchova 2009]
- amyloid-beta + H2O -> ? (the enzyme has two distinctive binding sites for two different substrates. Amyloid-beta degradation occurs through S1 pocket but not through S1' pocket responsible for hydrolysis of N-acetyl-L-aspartyl-L-glutamate. Pre-incubation with N-acetyl-L-aspartyl-L-glutamate and amyloid-beta does not affect amyloid-beta degradation and hydrolysis of N-acetyl-L-aspartyl-L-glutamate, respectively); Homo sapiens [Lee 2013b]
- folyl-(gamma-L-glutamic acid)2 + H2O -> folyl-gamma-L-glutamic acid + L-glutamate; Homo sapiens [Navratil 2014]
- folyl-(gamma-L-glutamic acid)3 + H2O -> folyl-(gamma-L-glutamic acid)2 + L-glutamate; Homo sapiens [Navratil 2014]
- folyl-(gamma-L-glutamic acid)4 + H2O -> folyl-(gamma-L-glutamic acid)3 + L-glutamate; Homo sapiens [Navratil 2014]
- folyl-gamma-L-glutamic acid + H2O -> folate + L-glutamate; Homo sapiens [Navratil 2014]
- gamma-L-Glu-L-Glu + H2O -> L-Glu + L-Glu; Rattus norvegicus [Serval 1990]
- L-Asp-L-Glu + H2O -> L-Asp + L-Glu; Rattus norvegicus [Serval 1990]
- L-Glu-L-Glu + H2O -> L-Glu + L-Glu; Rattus norvegicus [Serval 1990]
- methotrexate triglutamate + H2O -> L-Glu + methotrexate; Homo sapiens [Pinto 1996]
- N-[4-(phenylazo)-benzoyl]-L-glutamyl-gamma-L-glutamic acid + H2O -> ?; Homo sapiens [Liu 2009b]
- N-acetyl-alpha-L-aspartyl-L-glutamate + H2O -> N-acetyl-alpha-L-aspartate + L-glutamate; Homo sapiens, Mus musculus, Rattus norvegicus [Ghosh 2005, Ghosh 2004, Sanabria 2004]
- N-acetyl-alpha-L-aspartyl-L-glutamate + H2O -> N-acetyl-alpha-L-aspartate + L-glutamate (enantiospecific reaction); Homo sapiens, Rattus norvegicus [Tsukamoto 2005]
- N-acetyl-alpha-L-aspartyl-L-glutamate + H2O -> N-acetyl-alpha-L-aspartate + L-glutamate (i.e. NAAG); Homo sapiens, Rattus norvegicus, Mus musculus, Procambarus clarkii, Canis lupus familiaris, Macaca mulatta, Macaca fascicularis, Mus musculus C57/Bl [Kozikowski 2004, Thomas 2006, Yamamoto 2004, Long 2005, Castelletti 2006, Majer 2006, Bzdega 2004, Urazaev 2005, Zhong 2005, Christiansen 2005, Zhou 2005, Guilarte 2005, Davis 2005, Aggarwal 2006, Barinka 2004, Kozela 2005]
- N-acetyl-alpha-L-aspartyl-L-glutamate + H2O -> N-acetyl-alpha-L-aspartate + L-glutamate (i.e. NAAG, C-terminal glutamate recognition); Homo sapiens [Mesters 2006]
- N-acetyl-Asp-Glu + H2O -> N-acetyl-Asp + Glu; Homo sapiens, Rattus norvegicus [Rojas 2002, Majer 2003, Kozikowski 2004, Thomas 2000]
- N-Acetyl-L-Asp-L-Glu + H2O -> N-Acetyl-L-Asp + L-Glu; Rattus norvegicus, Homo sapiens [Luthi-Carter 1998, Rawlings 1997, Bzdega 1997, Robinson 1987, Jackson 1996, Carter 1996, Pinto 1996, Stauch Slusher 1990, Fuhrman 1994, Blakely 1988]
- N-Acetyl-L-Asp-L-Glu + H2O -> N-Acetyl-L-Asp + L-Glu (product: no formation of acetate); Rattus norvegicus [Serval 1990]
- N-acetyl-L-aspartyl-L-glutamate + H2O -> L-glutamate + N-acetyl-L-aspartate; Homo sapiens [Maresca 2009]
- N-acetyl-L-aspartyl-L-glutamate + H2O -> N-acetyl-L-Asp + L-Glu; Homo sapiens [Lee 2013b, Youn 2015, Knedlik 2014b]
- N-acetyl-L-aspartyl-L-glutamate + H2O -> N-acetyl-L-aspartate + L-glutamate; Homo sapiens, Mus musculus [Navratil 2014, Knedlik 2017]
- N-acetyl-L-aspartyl-L-glutamate -> N-acetyl-L-aspartate + L-glutamate; Homo sapiens [Knedlik 2014a]
- poly-gamma-glutamate folate + H2O -> ?; Mus musculus, Homo sapiens [Ghosh 2004]
- poly-gamma-Glutamylfolate + H2O -> L-Glu + gamma-glutamylfolate (product: removes sequentially gamma-linked glutamates); Homo sapiens [Heston 1997]
- pteroyl-di-L-glutamate + H2O -> L-Glu + pteroylglutamate; Homo sapiens, Mus musculus [Knedlik 2017]
- pteroylpentaglutamate + H2O -> L-Glu + pteroylglutamate; Homo sapiens [Pinto 1996]

Metals and ions:
- GCPIII and GCPII are metalloenzymes; Homo sapiens [Hlouchova 2009]
- PSMA is a type II transmembrane metallopeptidase; Homo sapiens [Haffner 2009]
- no modulation of activity by divalent cations; Homo sapiens [Navratil 2016]
- Br- (2 mM, activation); Rattus norvegicus [Robinson 1987]
- Ca2+ (activation); Rattus norvegicus [Robinson 1987]
- Ca2+ (even a slight disruption of the Ca2+-binding site destabilizes the three-dimensional fold of glutamate carboxypeptidase II and is associated with impaired secretion, a high propensity to form nonphysiological oligomers, and an inability to bind active site-targeted ligands. Additionally, the Ca2+-binding site is critical for maintenance of the native homodimeric quaternary arrangement of GCPII, which is indispensable for its enzymatic activity); Homo sapiens [Ptacek 2018]
- Ca2+ (positively regulates enzyme expression); Mus musculus, Homo sapiens [Ghosh 2004]
- Cl- (2 mM, activation); Rattus norvegicus [Robinson 1987]
- Co2+ (activation); Rattus norvegicus [Robinson 1987]
- Co2+ (stimulates the metallopeptidase); Mus musculus [Bzdega 2004]
- F- (100 mM, 20% of the activity compared to Cl-); Rattus norvegicus [Robinson 1987]
- I- (2 mM, activation); Rattus norvegicus [Robinson 1987]
- K+ (extracellularly applied K+ increases the enzyme activity in vivo in glial cells and the ventral nerve cord); Procambarus clarkii [Urazaev 2005]
- Mg2+ (activation); Rattus norvegicus [Robinson 1987]
- Mn2+ (activation); Rattus norvegicus [Robinson 1987]
- NO3- (2 mM , activation); Rattus norvegicus [Robinson 1987]
- Sr2+ (activation); Rattus norvegicus [Robinson 1987]
- Zn2+; Homo sapiens, Mus musculus [Liu 2006, Klusak 2009, Barinka 2008, Han 2009]
- Zn2+ (binding structure of Zn2+ ions in the bimetallic active site, overview); Homo sapiens [Hlouchova 2009]
- Zn2+ (interacts with the glutamate recognition site); Homo sapiens [Thomas 2006]
- Zn2+ (involved in substrate binding); Mus musculus, Homo sapiens, Rattus norvegicus [Ghosh 2004]
- Zn2+ (metalloproteinase, 1 mM ZnCl2 increases activity 2-3fold); Rattus norvegicus [Serval 1992]
- Zn2+ (stimulates the metallopeptidase); Mus musculus [Bzdega 2004]
- Zn2+ (the enzyme contains a binuclear Zn2+ binding site, involved in the reaction mechanism); Homo sapiens [Davis 2005]
- Zn2+ (zinc metallo-enzyme, contains two zinc ions co-ordinated by side chain of His377, Asp387, Glu425, Asp453, His553, which are indispensable for hydrolytic activity); Homo sapiens [Naushad 2016]
- Zn2+ (zinc metalloprotease); Homo sapiens [Youn 2015]
- Zn2+ (zinc-dependent metallopeptidase); Homo sapiens [Ptacek 2018]
- Zn2+ (zinc-metalloenzyme, 2 Zn2+ bound per active site); Homo sapiens [Mesters 2006]
- Zn2+ (zinc-metallopeptidase); Homo sapiens, Rattus norvegicus, Mus musculus, Canis lupus familiaris, Macaca mulatta, Macaca fascicularis [Zhou 2005, Aggarwal 2006]

References:
[Luthi-Carter 1998] Luthi-Carter, R.; Berger, U.V.; Barczak, A.K.; Enna, M.; Coyle, J.T. Isolation and expression of rat brain cDNA encoding glutamate carboxypeptidase II (1998), Proc. Natl. Acad. Sci. USA, 95, 3215-3220.
[Rawlings 1997] Rawlings, N.D.; Barrett, A.J. Structure of membrane glutamate carboxypeptidase (1997), Biochim. Biophys. Acta, 1339, 247-252.
[Fair 1997] Fair, W.R.; Israeli, R.S.; Heston, W.D.W. Prostrate-specific membrane antigen (1997), Prostate, 32, 140-148.
[Bzdega 1997] Bzdega, T.; Turi, T.; Wroblewska, B.; She, D.; Chung, H.S.; Kim, H.; Neale, J.H. Molecular cloning of a peptidase against N-aspartylglutamate from a rat hippocampal cDNA library (1997), J. Neurochem., 69, 2270-2277.
[Robinson 1987] Robinson, M.B.; Blakely, R.D.; Couto, R.; Coyle, J.T. Hydrolysis of the brain dipeptide N-acetyl-L-aspartyl-L-glutamate (1987), J. Biol. Chem., 262, 14498-14506.
[Jackson 1996] Jackson, P.F.; Cole, D.C.; Slusher, B.S.; Stetz, S.L.; Ross, L.E.; Donzanti, B.A.; Trainor, D.A. Design, synthesis and biological activity of a potent inhibitor of the neuropeptidase N-acetylated alpha-linked acidic dipeptidase (1996), J. Med. Chem., 39, 619-622.
[Carter 1996] Carter, R.E.; Feldman, A.R.; Coyle, J.T. Prostrate-specific membrane antigen is a hydrolase with substrate and pharmacologic characteristics of a neuropeptidase (1996), Proc. Natl. Acad. Sci. USA, 93, 749-753.
[Pinto 1996] Pinto, J.T.; Suffoletto, B.P.; Berzin, T.M.; Qiao, C.H.; Lin, S.; Tong, W.P.; May, F.; Mukherjee, B.; Heston, W.D.W. Prostate-specific membrane antigen: a novel folate hydrolase in human prostatic carcinoma cells (1996), Clin. Cancer Res., 2, 1445-1451.
[Berger 1995] Berger, U.V.; Carter, R.E.; McKee, M.; Coyle, J.T. N-Acetylated alpha-linked acidic dipeptidase is expressed by non-myelinating-Schwann cells in the peripheral nervous system (1995), J. Neurocytol., 24, 9-109.
[Serval 1992] Serval, V.; Galli, T.; Glowinski, J.; Lavielle, S. In vitro and in vivo inhibition of N-acetyl-L-aspartyl-L-glutamate catabolism by N-acetylated L-glutamate analogs (1992), J. Pharmacol. Exp. Ther., 260, 1093-1100.
[Serval 1990] Serval, V.; Barbeito, L.; Pittaluga, A.; Cheramy, A.; Lavielle, S.; Glowinski, J. Competitive inhibition of N-acetylated-alpha-linked acidic dipeptidase activity by N-acetyl-L-aspartyl-beta-linked L-glutamate (1990), J. Neurochem., 55, 39-46.
[Stauch Slusher 1990] Stauch Slusher, B.; Robinson, M.B.; Tsai, G.; Simmons, M.L.; Richards, S.S.; Coyle, J.T. Rat brain N-acetylated alpha-linked acidic dipeptidase activity (1990), J. Biol. Chem., 265, 21297-21301.
[Heston 1997] Heston, W.D.W. Characterization and glutamyl preferring carboxypeptidase function of prostrate specific membrane antigen: a novel folate hydrolase (1997), Urology, 49 (3A Suppl), 104-112.
[Fuhrman 1994] Fuhrman, S.; Palkovits, M.; Cassidy, M.; Neale, J.H. The regional distribution of N-acetylaspartylglutamate (NAAG) and peptidase activity against NAAG in the rat nervous system (1994), J. Neurochem., 62, 275-281.
[Blakely 1988] Blakely, R.D.; Robinson, M.B.; Thompson, R.C.; Coyle, J.T. Hydrolysis of the brain dipeptide N-acetyl-L-aspartyl-L-glutamate: subcellular and regional distribution, ontogeny, and the effect of lesions on N-acetylated-alpha-linked acidic dipeptidase activity (1988), J. Neurochem., 50, 1200-1209.
[Rojas 2002] Rojas, C.; Frazier, S.T.; Flanary, J.; Slusher, B.S. Kinetics and inhibition of glutamate carboxypeptidase II using a microplate assay (2002), Anal. Biochem., 310, 50-54.
[Jackson 2001a] Jackson, P.F.; Slusher, B.S. Design of NAALADase inhibitors: a novel neuroprotective strategy (2001), Curr. Med. Chem., 8, 949-957.
[Majer 2003] Majer, P.; Jackson, P.F.; Delahanty, G.; Grella, B.S.; Ko, Y.S.; Li, W.; Liu, Q.; Maclin, K.M.; Polakova, J.; Shaffer, K.A.; Stoermer, D.; Vitharana, D.; Wang, E.Y.; Zakrzewski, A.; Rojas, C.; Slusher, B.S.; Wozniak, K.M.; Burak, E.; Limsakun, T.; Tsukamoto, T. Synthesis and biological evaluation of thiol-based inhibitors of glutamate carboxypeptidase II: discovery of an orally active GCP II inhibitor (2003), J. Med. Chem., 46, 1989-1996.
[Kozikowski 2004] Kozikowski, A.P.; Zhang, J.; Nan, F.; Petukhov, P.A.; Grajkowska, E.; Wroblewski, J.T.; Yamamoto, T.; Bzdega, T.; Wroblewska, B.; Neale, J.H. Synthesis of urea-based inhibitors as active site probes of glutamate carboxypeptidase II: efficacy as analgesic agents (2004), J. Med. Chem., 47, 1729-1738.
[Thomas 2000] Thomas, A.G.; Vornov, J.J.; Olkowski, J.L.; Merion, A.T.; Slusher, B.S. N-Acetylated alpha-linked acidic dipeptidase converts N-acetylaspartylglutamate from a neuroprotectant to a neurotoxin (2000), J. Pharmacol. Exp. Ther., 295, 16-22.
[Ghadge 2003] Ghadge, G.D.; Slusher, B.S.; Bodner, A.; Canto, M.D.; Wozniak, K.; Thomas, A.G.; Rojas, C.; Tsukamoto, T.; Majer, P.; Miller, R.J.; Monti, A.L.; Roos, R.P. Glutamate carboxypeptidase II inhibition protects motor neurons from death in familial amyotrophic lateral sclerosis models (2003), Proc. Natl. Acad. Sci. USA, 100, 9554-9559.
[Thomas 2006] Thomas, A.G.; Wozniak, K.M.; Tsukamoto, T.; Calvin, D.; Wu, Y.; Rojas, C.; Vornov, J.; Slusher, B.S. Glutamate carboxypeptidase II (NAALADase) inhibition as a novel therapeutic strategy (2006), Adv. Exp. Med. Biol., 576, 327-37.
[Ghosh 2005] Ghosh, A.; Wang, X.; Klein, E.; Heston, W.D. Novel role of prostate-specific membrane antigen in suppressing prostate cancer invasiveness (2005), Cancer Res., 65, 727-731.
[Mesters 2006] Mesters, J.R.; Barinka, C.; Li, W.; Tsukamoto, T.; Majer, P.; Slusher, B.S.; Konvalinka, J.; Hilgenfeld, R. Structure of glutamate carboxypeptidase II, a drug target in neuronal damage and prostate cancer (2006), EMBO J., 25, 1375-1384.
[Yamamoto 2004] Yamamoto, T.; Hirasawa, S.; Wroblewska, B.; Grajkowska, E.; Zhou, J.; Kozikowski, A.; Wroblewski, J.; Neale, J.H. Antinociceptive effects of N-acetylaspartylglutamate (NAAG) peptidase inhibitors ZJ-11, ZJ-17 and ZJ-43 in the rat formalin test and in the rat neuropathic pain model (2004), Eur. J. Neurosci., 20, 483-494.
[Long 2005] Long, J.B.; Yourick, D.L.; Slusher, B.S.; Robinson, M.B.; Meyerhoff, J.L. Inhibition of glutamate carboxypeptidase II (NAALADase) protects against dynorphin A-induced ischemic spinal cord injury in rats (2005), Eur. J. Pharmacol., 508, 115-122.
[Marchal 2004] Marchal, C.; Redondo, M.; Padilla, M.; Caballero, J.; Rodrigo, I.; Garcia, J.; Quian, J.; Boswick, D.G. Expression of prostate specific membrane antigen (PSMA) in prostatic adenocarcinoma and prostatic intraepithelial neoplasia (2004), Histol. Histopathol., 19, 715-718.
[Castelletti 2006] Castelletti, D.; Fracasso, G.; Alfalah, M.; Cingarlini, S.; Colombatti, M.; Naim, H.Y. Apical transport and folding of prostate-specific membrane antigen occurs independent of glycan processing (2006), J. Biol. Chem., 281, 3505-3512.
[Ghosh 2004] Ghosh, A.; Heston, W.D. Tumor target prostate specific membrane antigen (PSMA) and its regulation in prostate cancer (2004), J. Cell. Biochem., 91, 528-539.
[Tsukamoto 2005] Tsukamoto, T.; Majer, P.; Vitharana, D.; Ni, C.; Hin, B.; Lu, X.C.; Thomas, A.G.; Wozniak, K.M.; Calvin, D.C.; Wu, Y.; Slusher, B.S.; Scarpetti, D.; Bonneville, G.W. Enantiospecificity of glutamate carboxypeptidase II inhibition (2005), J. Med. Chem., 48, 2319-2324.
[Majer 2006] Majer, P.; Hin, B.; Stoermer, D.; Adams, J.; Xu, W.; Duvall, B.R.; Delahanty, G.; Liu, Q.; Stathis, M.J.; Wozniak, K.M.; Slusher, B.S.; Tsukamoto, T. Structural optimization of thiol-based inhibitors of glutamate carboxypeptidase II by modification of the P1 side chain (2006), J. Med. Chem., 49, 2876-2885.
[Bzdega 2004] Bzdega, T.; Crowe, S.L.; Ramadan, E.R.; Sciarretta, K.H.; Olszewski, R.T.; Ojeifo, O.A.; Rafalski, V.A.; Wroblewska, B.; Neale, J.H. The cloning and characterization of a second brain enzyme with NAAG peptidase activity (2004), J. Neurochem., 89, 627-635.
[Urazaev 2005] Urazaev, A.K.; Grossfeld, R.M.; Lieberman, E.M. Regulation of glutamate carboxypeptidase II hydrolysis of N-acetylaspartylglutamate (NAAG) in crayfish nervous tissue is mediated by glial glutamate and acetylcholine receptors (2005), J. Neurochem., 93, 605-610.
[Sanabria 2004] Sanabria, E.R.; Wozniak, K.M.; Slusher, B.S.; Keller, A. GCP II (NAALADase) inhibition suppresses mossy fiber-CA3 synaptic neurotransmission by a presynaptic mechanism (2004), J. Neurophysiol., 91, 182-193.
[Zhong 2005] Zhong, C.; Zhao, X.; Sarva, J.; Kozikowski, A.; Neale, J.H.; Lyeth, B.G. NAAG peptidase inhibitor reduces acute neuronal degeneration and astrocyte damage following lateral fluid percussion TBI in rats (2005), J. Neurotrauma, 22, 266-276.
[Christiansen 2005] Christiansen, J.J.; Rajasekaran, S.A.; Inge, L.; Cheng, L.; Anilkumar, G.; Bander, N.H.; Rajasekaran, A.K. N-glycosylation and microtubule integrity are involved in apical targeting of prostate-specific membrane antigen: implications for immunotherapy (2005), Mol. Cancer Ther., 4, 704-714.
[Zhou 2005] Zhou, J.; Neale, J.H.; Pomper, M.G.; Kozikowski, A.P. NAAG peptidase inhibitors and their potential for diagnosis and therapy (2005), Nat. Rev. Drug Discov., 4, 1015-1026.
[Ghose 2004] Ghose, S.; Weickert, C.S.; Colvin, S.M.; Coyle, J.T.; Herman, M.M.; Hyde, T.M.; Kleinman, J.E. Glutamate carboxypeptidase II gene expression in the human frontal and temporal lobe in schizophrenia (2004), Neuropsychopharmacology, 29, 117-125.
[Guilarte 2005] Guilarte, T.R.; McGlothan, J.L.; Foss, C.A.; Zhou, J.; Heston, W.D.; Kozikowski, A.P.; Pomper, M.G. Glutamate carboxypeptidase II levels in rodent brain using [125I]DCIT quantitative autoradiography (2005), Neurosci. Lett., 387, 141-144.
[Davis 2005] Davis, M.I.; Bennett, M.J.; Thomas, L.M.; Bjorkman, P.J. Crystal structure of prostate-specific membrane antigen, a tumor marker and peptidase (2005), Proc. Natl. Acad. Sci. USA, 102, 5981-5986.
[Aggarwal 2006] Aggarwal, S.; Ricklis, R.M.; Williams, S.A.; Denmeade, S.R. Comparative study of PSMA expression in the prostate of mouse, dog, monkey, and human (2006), Prostate, 66, 903-910.
[Liu 2006] Liu, T.; Toriyabe, Y.; Berkman, C.E. Purification of prostate-specific membrane antigen using conformational epitope-specific antibody-affinity chromatography (2006), Protein Expr. Purif., 49, 251-255.
[Barinka 2004] Barinka, C.; Sacha, P.; Sklenar, J.; Man, P.; Bezouska, K.; Slusher, B.S.; Konvalinka, J. Identification of the N-glycosylation sites on glutamate carboxypeptidase II necessary for proteolytic activity (2004), Protein Sci., 13, 1627-1635.
[Kozela 2005] Kozela, E.; Wrobel, M.; Kos, T.; Wojcikowski, J.; Daniel, W.A.; Wozniak, K.M.; Slusher, B.S.; Popik, P. 2-MPPA, a selective glutamate carboxypeptidase II inhibitor, attenuates morphine tolerance but not dependence in C57/Bl mice (2005), Psychopharmacology, 183, 275-284.
[Ding 2007] Ding, P.; Helquist, P.; Miller, M.J. Design, synthesis and pharmacological activity of novel enantiomerically pure phosphonic acid-based NAALADase inhibitors (2007), Org. Biomol. Chem., 5, 826-831.
[Klusak 2009] Klusak, V.; Barinka, C.; Plechanovova, A.; Mlcochova, P.; Konvalinka, J.; Rulisek, L.; Lubkowski, J. Reaction mechanism of glutamate carboxypeptidase II revealed by mutagenesis, X-ray crystallography, and computational methods (2009), Biochemistry, 48, 4126-4138.
[Lopreato 2008] Lopreato, F.R.; Stabler, S.P.; Carvalho, F.R.; Hirata, R.D.; Hirata, M.H.; Robi, D.L.; Sampaio-Neto, L.F.; Allen, R.H.; Guerra-Shinohara, E.M. Relationships between gene polymorphisms of folate-related proteins and vitamins and metabolites in pregnant women and neonates (2008), Clin. Chim. Acta, 398, 134-139.
[Carozzi 2008] Carozzi, V.A.; Canta, A.; Oggioni, N.; Ceresa, C.; Marmiroli, P.; Konvalinka, J.; Zoia, C.; Bossi, M.; Ferrarese, C.; Tredici, G.; Cavaletti, G. Expression and distribution of high affinity glutamate transporters GLT1, GLAST, EAAC1 and of GCPII in the rat peripheral nervous system (2008), J. Anat., 213, 539-546.
[Barinka 2008] Barinka, C.; Byun, Y.; Dusich, C.L.; Banerjee, S.R.; Chen, Y.; Castanares, M.; Kozikowski, A.P.; Mease, R.C.; Pomper, M.G.; Lubkowski, J. Interactions between human glutamate carboxypeptidase II and urea-based inhibitors: structural characterization (2008), J. Med. Chem., 51, 7737-7743.
[Guilarte 2008] Guilarte, T.R.; Hammoud, D.A.; McGlothan, J.L.; Caffo, B.S.; Foss, C.A.; Kozikowski, A.P.; Pomper, M.G. Dysregulation of glutamate carboxypeptidase II in psychiatric disease (2008), Schizophr. Res., 99, 324-332.
[Han 2009] Han, L.; Picker, J.D.; Schaevitz, L.R.; Tsai, G.; Feng, J.; Jiang, Z.; Chu, H.C.; Basu, A.C.; Berger-Sweeney, J.; Coyle, J.T. Phenotypic characterization of mice heterozygous for a null mutation of glutamate carboxypeptidase II (2009), Synapse, 63, 625-635.
[Thomas 2010] Thomas, A.G.; Rojas, C.J.; Hill, J.R.; Shaw, M.; Slusher, B.S. Bioanalysis of N-acetyl-aspartyl-glutamate as a marker of glutamate carboxypeptidase II inhibition (2010), Anal. Biochem., 404, 94-96.
[Liu 2010] Liu, T.; Wu, L.Y.; Berkman, C.E. Prostate-specific membrane antigen-targeted photodynamic therapy induces rapid cytoskeletal disruption (2010), Cancer Lett., 296, 106-112.
[Peng 2010] Peng, X.Q.; Li, J.; Gardner, E.L.; Ashby, C.R.; Thomas, A.; Wozniak, K.; Slusher, B.S.; Xi, Z.X. Oral administration of the NAALADase inhibitor GPI-5693 attenuates cocaine-induced reinstatement of drug-seeking behavior in rats (2010), Eur. J. Pharmacol., 627, 156-161.
[Hlouchova 2009] Hlouchova, K.; Barinka, C.; Konvalinka, J.; Lubkowski, J. Structural insight into the evolutionary and pharmacologic homology of glutamate carboxypeptidases II and III (2009), FEBS J., 276, 4448-4462.
[Haffner 2009] Haffner, M.C.; Kronberger, I.E.; Ross, J.S.; Sheehan, C.E.; Zitt, M.; Muehlmann, G.; Ofner, D.; Zelger, B.; Ensinger, C.; Yang, X.J.; Geley, S.; Margreiter, R.; Bander, N.H. Prostate-specific membrane antigen expression in the neovasculature of gastric and colorectal cancers (2009), Hum. Pathol., 40, 1754-1761.
[Maresca 2009] Maresca, K.; Hillier, S.; Femia, F.; Keith, D.; Barone, C.; Joyal, J.; Zimmerman, C.; Kozikowski, A.; Barrett, J.; Eckelman, W.; Babich, J. A series of halogenated heterodimeric inhibitors of prostate specific membrane antigen (PSMA) as radiolabeled probes for targeting prostate cancer (2009), J. Med. Chem., 52, 347-357.
[Xi 2010] Xi, Z.X.; Li, X.; Peng, X.Q.; Li, J.; Chun, L.; Gardner, E.L.; Thomas, A.G.; Slusher, B.S.; Ashby, C.R. Inhibition of NAALADase by 2-PMPA attenuates cocaine-induced relapse in rats: a NAAG-mGluR2/3-mediated mechanism (2010), J. Neurochem., 112, 564-576.
[Kularatne 2009b] Kularatne, S.A.; Zhou, Z.; Yang, J.; Post, C.B.; Low, P.S. Design, synthesis, and preclinical evaluation of prostate-specific membrane antigen targeted (99m)Tc-radioimaging agents (2009), Mol. Pharm., 6, 790-800.
[Colombatti 2009] Colombatti, M.; Grasso, S.; Porzia, A.; Fracasso, G.; Scupoli, M.T.; Cingarlini, S.; Poffe, O.; Naim, H.Y.; Heine, M.; Tridente, G.; Mainiero, F.; Ramarli, D. The prostate specific membrane antigen regulates the expression of IL-6 and CCL5 in prostate tumour cells by activating the MAPK pathways (2009), PLoS ONE, 4, e4608.
[Liu 2009b] Liu, T.; Wu, L.Y.; Choi, J.K.; Berkman, C.E. In vitro targeted photodynamic therapy with a pyropheophorbide - a conjugated inhibitor of prostate-specific membrane antigen (2009), Prostate, 69, 585-594.
[Alt 2013] Alt, J.; Stathis, M.; Rojas, C.; Slusher, B. Glutamate carboxypeptidase II is not an amyloid peptide-degrading enzyme (2013), FASEB J., 27, 2620-2625.
[Navratil 2014] Navratil, M.; Ptacek, J.; Sacha, P.; Starkova, J.; Lubkowski, J.; Bakinka, C.; Konvalinka, J. Structural and biochemical characterization of the folyl-poly-gamma-L-glutamate hydrolyzing activity of human glutamate carboxypeptidase II (2014), FEBS J., 281, 3228-3242.
[Knedlik 2014a] Knedlik, T.; Navratil, V.; Vik, V.; Pacik, D.; Sacha, P.; Konvalinka, J. Detection and quantitation of glutamate carboxypeptidase II in human blood (2014), Prostate, 74, 768-780.
[Lee 2013b] Lee, S.K.; Kim, H.; Cheong, Y.H.; Kim, M.J.; Jo, S.A.; Youn, H.S.; Park, S.I. S1 pocket of glutamate carboxypeptidase II a new binding site for amyloid-beta degradation (2013), Biochem. Biophys. Res. Commun., 438, 765-771 .
[Youn 2015] Youn, S.; Kim, K.; Ptacek, J.; Ok, K.; Novakova, Z.; Kim, Y.; Koo, J.; Barinka, C.; Byun, Y. Carborane-containing urea-based inhibitors of glutamate carboxypeptidase II Synthesis and structural characterization (2015), Bioorg. Med. Chem. Lett., 25, 5232-5236 .
[Navratil 2016] Navratil, M.; Tykvart, J.; Schimer, J.; Pachl, P.; Navratil, V.; Rokob, T.; Hlouchova, K.; Rulisek, L.; Konvalinka, J. Comparison of human glutamate carboxypeptidases II and III reveals their divergent substrate specificities (2016), FEBS J., 283, 2528-2545 .
[Knedlik 2017] Knedlik, T.; Vorlova, B.; Navratil, V.; Tykvart, J.; Sedlak, F.; Vaculin, S.; Franek, M.; Sacha, P.; Konvalinka, J. Mouse glutamate carboxypeptidase II (GCPII) has a similar enzyme activity and inhibition profile but a different tissue distribution to human GCPII (2017), FEBS Open Bio, 7, 1362-1378 .
[Novakova 2016b] Novakova, Z.; Wozniak, K.; Jancarik, A.; Rais, R.; Wu, Y.; Pavlicek, J.; Ferraris, D.; Havlinova, B.; Ptacek, J.; Vavra, J.; Hin, N.; Rojas, C.; Majer, P.; Slusher, B.S.; Tsukamoto, T.; Barinka, C. Unprecedented binding mode of hydroxamate-based inhibitors of glutamate carboxypeptidase II structural characterization and biological activity (2016), J. Med. Chem., 59, 4539-4550 .
[Naushad 2016] Naushad, S.M.; Janaki Ramaiah, M.; Stanley, B.A.; Prasanna Lakshmi, S.; Vishnu Priya, J.; Hussain, T.; Alrokayan, S.A.; Kutala, V.K. In silico approaches to identify the potential inhibitors of glutamate carboxypeptidase II (GCPII) for neuroprotection (2016), J. Theor. Biol., 406, 137-142 .
[Knedlik 2014b] Knedlik, T.; Nayvratil, V.; Vik, V.; Pacik, D.; Sacha, P.; Konvalinka, J. Detection and quantitation of glutamate carboxypeptidase II in human blood (2014), Prostate, 74, 768-780 .
[Ptacek 2018] Ptacek, J.; Nedvedova, J.; Navratil, M.; Havlinova, B.; Konvalinka, J.; Barinka, C. The calcium-binding site of human glutamate carboxypeptidase II is critical for dimerization, thermal stability, and enzymatic activity (2018), Protein Sci., 27, 1575-1584 .